1-(3-chlorophenyl)piperazine
organism not stated, Comparative Toxicogenomics Database, MeSH C015068

1-(3-chlorophenyl)piperazine affects the secretion of protein:
- PRL (PMID 17000009)

Interactions in context:
- CYP2D6 protein affects the metabolism of 1-(3-chlorophenyl)piperazine (PMID 8885123)
- 1-(3-chlorophenyl)piperazine binds to and results in increased activity of HTR2B protein (PMID 21414306)
- 1-(3-chlorophenyl)piperazine binds to and results in increased activity of HTR2C protein (PMID 10541732, 17000009, 21414306)
